Organism: Rhodopirellula baltica (strain DSM 10527 / NCIMB 13988 / SH1)

Sub-pathway: L-seryl-tRNA(Sec) from L-serine and tRNA(Sec)
Step 1 of 1: Serine--tRNA ligase, gene serS (RB1039), UniProt Q7UXX6, EC 6.1.1.11
  tRNA(Ser) + L-serine + ATP = L-seryl-tRNA(Ser) + AMP + diphosphate + H(+) [RHEA:12292]
  tRNA(Sec) + L-serine + ATP = L-seryl-tRNA(Sec) + AMP + diphosphate + H(+) [RHEA:42580]
  Location: Cytoplasm
  Function: Catalyzes the attachment of serine to tRNA(Ser). Is also able to aminoacylate tRNA(Sec) with serine, to form the misacylated tRNA L-seryl-tRNA(Sec), which will be further converted into selenocysteinyl-tRNA(Sec).
  Evidence for the pathway: by sequence model

Pathway: selenocysteinyl-tRNA(Sec) biosynthesis (aminoacyl-trna biosynthesis) in Rhodopirellula baltica (strain DSM 10527 / NCIMB 13988 / SH1).
